Reaction: a large-branched glucan (MNXM12088) = Starch (MNXM725912) + H2O (WATER)
Not balanced or not checked.
Compounds:
- a large-branched glucan (MNXM12088; metacycM:Large-branched-glucans)
- Starch (MNXM725912; seedM:cpd28193)
- H2O (WATER; mnx:WATER), H2O, charge 0, SMILES [H]O[H]

The same reaction in each source database:
- ModelSEED: H2O + Starch = Large-branched-glucans

Names: Taka-amylase A; 1,4-alpha-D-glucan glucanohydrolase; 4-alpha-D-glucan glucanohydrolase; RXN-1823.c; alpha; alpha-amylase; amylase, alpha-amylase; endoamylase; glycogenase; RXN-1823.d
EC numbers: 3.2.1.1 (alpha-amylase)
Source identifiers: ModelSEED rxn23742, ModelSEED rxn28259
MetaNetX MNXR176730
